WIBG: innate immunity interactions
Curated in InnateDB. Organism: Homo sapiens.

APP interacts with WIBG (physical association). protein array, PMID 21832049
ISG15 interacts with WIBG (physical association). affinity chromatography technology, PMID 16009940; unspecified method, epithelial cell, cervical cancer cell line, PMID 16009940